A glycan

Properties:
- Mass: 1926.8
- Composition: (GalNAc)1 (GlcNAc)6 (Man)3

Name of this glycan: (GalNAc)1 (GlcNAc)6 (Man)3
KEGG glycan G04718

Cross-references:
- CCSD
- GlyTouCan: G39794DN
- JCGGDB: JCGG-STR011151
